# The Multivalent Superstructure Cation Transporter (MSCT) Family (TC 2.B.64)

Transporter Classification Database family. Class 2: Electrochemical Potential-driven Transporters; subclass 2.B: Nonribosomally synthesized porters.

1.D.177. The Multivalent Superstructure Cation Transporter (MSCT) Family A synthetic membrane transporter operates in vesicles by a relay mechanism (McNally et al. 2008). The transporter is a phosphatidylcholine derivative with a urea group appended to the end of its sn-2 acyl chain. The urea can bind a chloride ion at the membrane surface via hydrogen bonds and then relay it through the bilayer interior to an acceptor molecule located in the opposite membrane leaflet. Three phosphatidylcholine derivatives were studied, and transport rates increased with transporter affinity for chloride. The results of various control studies suggested an anion countertransport process using a relay mechanism and a kinetically active aggregate of two or four transporter molecules. Transport is inhibited if the transporter resides in only one leaflet of the membrane, if the bilayer is too thick, and if the counteranion is a sulfate dianion. The expected favorable formulation properties of these amphiphilic compounds should facilitate efforts to transform them into tools for biomedical research and perhaps as therapeutic agents (McNally et al. 2008).